The Erlin1/2 Complex (Erlin) Family (TC 8.A.195)
================================================

Transporter Classification Database family. Class 8: Accessory Factors Involved in Transport; subclass 8.A: Auxiliary transport proteins. 5 transport systems.

8.A.195.1.1  The Erlin1/2 complex; Erlin1, 348 aas; Erlin2, 339 aas. See the family description for functions (Gao et al. 2022).
  Example: Erlin1/2 of Homo sapiens
  Proteins: ERLIN1 (O75477) - Erlin-1 - Homo sapiens (Human) - 1 TMS; ERLIN2 (O94905) - Erlin-2 - Homo sapiens (Human) - 1 TMS - Endoplasmic reticulum membrane / Single-pass type II membrane protein

8.A.195.1.2  Uncharacterized protein of 382 aas and 1 N-terminal TMS.
  Example: UP of Cafeteria roenbergensis
  Protein: KAA0156685.1 - hypothetical protein FNF29_00796 - Cafeteria roenbergensis - 1 TMS

8.A.195.1.3  Uncharacterized protein of 334 aas and 1 N-terminal TMS.
  Example: UP of Endozoicomonas ascidiicola
  Protein: WP_067520294.1 - hypothetical protein - Endozoicomonas ascidiicola - 1 TMS

8.A.195.1.4  SPFH domain-containing protein of 415 aas and possibly 3 TMSs, 2 N-terminal and 1 C-terminal.
  Example: SPFH domain protein of Solimonas fluminis
  Protein: WP_207765951.1 - SPFH domain-containing protein - Solimonas fluminis

8.A.195.1.5  Prohibitin family protein of 260 aas and 1 N-terminal TMS.
  Example: Prohibitin protein of Staphylococcus pseudintermedius
  Protein: EGP9180347.1 - prohibitin family protein - Staphylococcus pseudintermedius - 1 TMS